Lissamine rhodamine B
KEGG compound C20348

[Properties]
Formula: C27H29N2O7S2. Na
Exact mass: 580.1314
Mol weight: 580.65

[Cross-references]
CAS: 2609-88-3
PubChem: 163312086
ChEBI: 52101
